Reaction: (R)-carnitine + (11Z,14Z,17Z)-eicosatrienoyl-CoA = CoA + 11Z,14Z,17Z-Eicosatrienoylcarnitine
Mass and charge balanced.
Compounds:
- (R)-carnitine (MNXM1105737; chebi:16347), C7H15NO3, charge 0, SMILES C[N+](C)(C)C[C@H](O)CC(=O)[O-]
- (11Z,14Z,17Z)-eicosatrienoyl-CoA (MNXM1363913; chebi:74328), C41H64N7O17P3S, charge -4, SMILES CC/C=C\C/C=C\C/C=C\CCCCCCCCCC(=O)SCCNC(=O)CCNC(=O)[C@H](O)C(C)(C)COP(=O)([O-])OP(=O)([O-])OC[C@H]1O[C@@H](N2C=NC3=C2N=CN=C3N)[C@H](O)[C@@H]1OP(=O)([O-])[O-]
- CoA (MNXM727276; chebi:57287), C21H32N7O16P3S, charge -4, SMILES CC(C)(COP(=O)([O-])OP(=O)([O-])OC[C@H]1O[C@@H](N2C=NC3=C2N=CN=C3N)[C@H](O)[C@@H]1OP(=O)([O-])[O-])[C@@H](O)C(=O)NCCC(=O)NCCS
- 11Z,14Z,17Z-Eicosatrienoylcarnitine (MNXM744511; biggM:M00011), C27H47NO4, charge 0, SMILES CC/C=C\C/C=C\C/C=C\CCCCCCCCCC(=O)OC(CC(=O)[O-])C[N+](C)(C)C

The same reaction in each source database:
- BiGG: Coenzyme A + 11Z,14Z,17Z-Eicosatrienoylcarnitine = L-Carnitine + 11Z,14Z,17Z-Eicosatrienoyl Coenzyme A

Names: Carnitine O-Palmitoyltransferase; Carnitine O-Acetyltransferase

Source identifiers: BiGG HMR_2733, BiGG HMR_2735
MetaNetX MNXR158589
